Thiomalates
Homo sapiens, Comparative Toxicogenomics Database, MeSH D013870

Thiomalates results in decreased activity of protein:
- GPX1 (PMID 21355852)

Thiomalates results in increased expression of protein:
- GPX1 (PMID 21355852)

Interactions in context:
- [Peptidoglycan co-treated with Lipopolysaccharides] promotes the reaction [Thiomalates results in increased expression of GPX1 protein] (PMID 21355852)
- Thiomalates promotes the reaction [[Lipopolysaccharides co-treated with Peptidoglycan] results in increased expression of GPX1 protein] (PMID 21355852)
- [[Lipopolysaccharides co-treated with Peptidoglycan] co-treated with Thiomalates] results in increased expression of PRDX3 protein (PMID 21355852)
- Thiomalates promotes the reaction [[Lipopolysaccharides co-treated with Peptidoglycan] results in increased expression of TXN2 protein] (PMID 21355852)
